Curated chemical-gene interactions, Comparative Toxicogenomics Database
Organism: Mus musculus

The compound results in increased expression of mRNA:
- Cybb (PMID 16633368)
- Hmox1 (PMID 17092343)

The compound results in decreased activity of protein:
- Aldh2 (PMID 17092343)

The compound results in increased expression of protein:
- Fos (PMID 19489890)

Interactions in context:
- ALDH2 protein affects the reaction [Ascorbic Acid deficiency results in decreased susceptibility to the compound] (PMID 23194305)
- ALDH2 protein results in increased susceptibility to the compound (PMID 21156756)
- CYBB gene mutant form inhibits the reaction [the compound results in decreased susceptibility to Acetylcholine] (PMID 18522491)
- CYBB gene mutant form results in decreased susceptibility to the compound (PMID 18522491)
- Rosuvastatin Calcium inhibits the reaction [the compound results in increased expression of CYBB mRNA] (PMID 16633368)
- GPX1 gene mutant form results in decreased susceptibility to the compound (PMID 24296279)
- NCF1 gene mutant form inhibits the reaction [the compound results in decreased susceptibility to Acetylcholine] (PMID 18522491)
- NCF1 gene mutant form results in decreased susceptibility to the compound (PMID 18522491)

Effects on cell and tissue processes:
- [GPX1 gene mutant form results in decreased susceptibility to the compound] which results in decreased relaxation of vascular associated smooth muscle, in Aorta, Cells, Cultured (PMID 24296279)
- the compound inhibits the reaction [15-Hydroxy-11 alpha,9 alpha-(epoxymethano)prosta-5,13-dienoic Acid results in increased vasoconstriction], in Aorta (PMID 23194305)
- [Verapamil co-treated with the compound] results in decreased vasoconstriction, in Aorta (PMID 15519194)

Compound: Nitroglycerin (MeSH D005996)
